# fenbendazole monooxygenase (4'-hydroxylating)
EC 1.14.14.75
Class: Oxidoreductases > Acting on paired donors, with incorporation or reduction of molecular oxygen > With reduced flavin or flavoprotein as one donor, and incorporation of one atom of oxygen into the other donor
Systematic name: fenbendazole,[reduced NADPH---hemoprotein reductase]:oxygen oxidoreductase (4'-hydroxylating)
Also called: CYP2C19 (gene name)

## Reaction
- fenbendazole + [reduced NADPH---hemoprotein reductase] + O2 = 4'-hydroxyfenbendazole + [oxidized NADPH---hemoprotein reductase] + H2O

## Reactions in KEGG
- Fenbendazole + [Reduced NADPH---hemoprotein reductase] + Oxygen <=> 4'-Hydroxyfenbendazole + [Oxidized NADPH---hemoprotein reductase] + H2O (R12071)

## Substrates
- fenbendazole; [reduced NADPH---hemoprotein reductase]; O2

## Products
- 4'-hydroxyfenbendazole; [oxidized NADPH---hemoprotein reductase]; H2O

## Comment
- CYP2C19 is microsomal cytochrome P-450 monooxygenase that catalyses the hydroxylation of the benzene ring of fenbendazole, a broad-spectrum anthelmintic used against gastrointestinal nematodes and the larval stages of cestodes. This activity is also carried out by CYP2J2. cf. EC 1.14.14.74, albendazole monooxygenase (hydroxylating). CYP2C19 does not act on albendazole.

## Orthologs
- cytochrome P450 family 2 subfamily J (CYP2J, K07418): human CYP2J2
- cytochrome P450 family 2 subfamily C19 (CYP2C19, K17721): human CYP2C19

## History
- EC 1.14.14.75 created 2018

## References
- Wu Z et al. CYP2J2 and CYP2C19 are the major enzymes responsible for metabolism of albendazole and fenbendazole in human liver microsomes and recombinant P450 assay systems. Antimicrob Agents Chemother 57:5448-56 (2013) PMID:23959307
